Automatic matches of the figure's words to Homo sapiens gene names (unchecked): SHH, SMO, JAG1, GK3, GLI1, SFRP1, CTNNB1

Caption: Cross-Talk between the Wnt, Notch and Sonic Hedgehog Pathways- Beta-catenin can drive activation of Notch signaling by increasing expression of the JAG1 gene, which encodes the Notch ligand Jagged1. Sfrp-1 may be a negative regulator for both SHH and Wnt/beta-catenin pathway.
Paper: Targeting the Wnt/beta-catenin Pathway in Cancer: Update on Effectors and Inhibitors. Nithya Krishnamurthy, et al. Cancer Treat Rev. ;62:50-60. PMC5745276, F3
Pathway figure: Cross-Talk between the Wnt, Notch and Sonic Hedgehog Pathways- Beta-catenin can drive activation of Notch signaling by increasing expression of the JAG1 gene, which encodes the Notch ligand Jagged1
